Pld1 (MGI:MGI:109585)
GO-CAM causal activity model. Organism: Mus musculus.

Annotated activities:
- Pld1 acts causally upstream of or within phospholipid biosynthetic process [PMID 18519738]
- Pld1 acts causally upstream of or within phosphatidic acid biosynthetic process [PMID 18519738]
- Pld1 acts causally upstream of or within defense response to Gram-positive bacterium [PMID 11544318]
Other statements:
- Pld1 (located in Golgi apparatus) [PMID 14718562]
- Pld1 (located in endosome) [PMID 14718562]